HSF1: innate immunity interactions
Curated in InnateDB. Organism: Homo sapiens.

HSF1 interacts with BRS3 (physical association; BRS3 dna). unspecified method, PMID 17355223; electrophoretic mobility supershift assay, epithelial cell of lung, lung, PMID 17355223; chromatin immunoprecipitation assay, epithelial cell of lung, lung, PMID 17355223
HSF1 interacts with FAS (transcriptional regulation; FAS dna). electrophoretic mobility supershift assay, epithelial cell of lung, lung adenocarcinoma cell line, PMID 20396959; chromatin immunoprecipitation assay, epithelial cell of lung, lung adenocarcinoma cell line, PMID 20396959
HSF1 interacts with HSPA1A (physical association). unspecified method, PMID 8423799; unspecified method, PMID 3561411; unspecified method, PMID 9710593; unspecified method, PMID 1508207; chromatin immunoprecipitation assay, epithelial cell, neuroblastoma cell line, PMID 24849358; chromatin immunoprecipitation assay, epithelial cell, embryonic kidney cell line, PMID 25204655
HSF1 interacts with HSPA1A (physical association; HSPA1A dna). unspecified method, PMID 8423799; unspecified method, PMID 3561411; unspecified method, PMID 9710593; unspecified method, PMID 1508207; chromatin immunoprecipitation assay, epithelial cell, neuroblastoma cell line, PMID 24849358; chromatin immunoprecipitation assay, epithelial cell, embryonic kidney cell line, PMID 25204655
HSF1 interacts with NEAT1 (physical association; NEAT1 dna). chromatin immunoprecipitation assay, epithelial cell, embryonic kidney cell line, PMID 25204655
HSF1 interacts with SUMO1 (physical association). affinity chromatography technology, PMID 19597476; anti tag coimmunoprecipitation, lymphocyte, chronic myeloid leukemia cell line, PMID 12665592; affinity chromatography technology, PMID 18211895
HSF1 interacts with TTR (physical association; TTR dna). chromatin immunoprecipitation assay, epithelial cell, neuroblastoma cell line, PMID 24849358
HSF1 interacts with UBB (physical association; UBB dna). chromatin immunoprecipitation assay, epithelial cell, embryonic kidney cell line, PMID 25204655
HSF1 physically interacts with MAPK8 (physical interaction). anti tag western blot, epithelial cell of lung, non-small cell lung cancer cell, PMID 10747973; pull down, PMID 10747973
MAPK3 interacts with HSF1 (physical association). anti tag western blot, epithelial cell of lung, non-small cell lung cancer cell, PMID 10747973; phage display, PMID 9155018
Phosphorylation of HSF1 by MAPK1 (phosphorylation; MAPK1 as enzyme, HSF1 as enzyme target). protein kinase assay, PMID 10747973
Phosphorylation of HSF1 by MAPK3 (phosphorylation; MAPK3 as enzyme, HSF1 as enzyme target). protein kinase assay, PMID 10747973
Phosphorylation of HSF1 by MAPK8 (phosphorylation; MAPK8 as enzyme, HSF1 as enzyme target). in-gel kinase assay, epithelial cell, cervical cancer cell line, PMID 10747973
SUGT1 physically interacts with HSF1 (physical interaction). electrophoretic mobility supershift assay, squamous epithelial cell, laryngeal cancer cell, PMID 18358234